A KEGG ortholog group

Pathways:
  MAPK signaling pathway (map04010)
  Ras signaling pathway (map04014)
  Rap1 signaling pathway (map04015)
  B cell receptor signaling pathway (map04662)
  Pathways in cancer (map05200)

This ortholog is RAS guanyl-releasing protein 3.
KEGG ortholog K12362
Symbol: RASGRP3

Genes in model organisms:
  Homo sapiens (human): RASGRP3
  Mus musculus (house mouse): Rasgrp3
  Caenorhabditis elegans (nematode): rgef-1
  Rattus norvegicus (rat): Rasgrp3
  Danio rerio (zebrafish): rasgrp3

Cross-references:
  GO: 0005085

References:
  Rebhun JF et al. Identification of guanine nucleotide exchange factors (GEFs) for the Rap1 GTPase. Regulation of MR-GEF by M-Ras-GTP interaction. J Biol Chem 275:34901-8 (2000) doi:10.1074/jbc.M005327200
